Reaction: Periplasmic O antigen group O:41 polysaccharide with a short chain length (15 repeat units) + UDP + GDP + dTDP = UDP-N-acetyl-beta-L-quinovosamine + GDP-alpha-D-mannose + dTDP-alpha-D-glucose + Undecaprenyl diphospho N-acetyl-glucosamine
Not balanced or not checked.
Compounds:
- Periplasmic O antigen group O:41 polysaccharide with a short chain length (15 repeat units) (MNXM1094376; biggM:udcdpglcnac_a1_3_quinac_a1_3_glc_b1_4_man)
- UDP (MNXM1102128; chebi:58223), C9H11N2O12P2, charge -3, SMILES O=C1C=CN([C@@H]2O[C@H](COP(=O)([O-])OP(=O)([O-])[O-])[C@@H](O)[C@H]2O)C(=O)N1
- GDP (MNXM1103285; chebi:58189), C10H12N5O11P2, charge -3, SMILES NC1=NC2=C(N=CN2[C@@H]2O[C@H](COP(=O)([O-])OP(=O)([O-])[O-])[C@@H](O)[C@H]2O)C(=O)N1
- dTDP (MNXM152; chebi:58369), C10H13N2O11P2, charge -3, SMILES CC1=CN([C@H]2C[C@H](O)[C@@H](COP(=O)([O-])OP(=O)([O-])[O-])O2)C(=O)NC1=O
- UDP-N-acetyl-beta-L-quinovosamine (MNXM1094405; biggM:udpacblquia)
- GDP-alpha-D-mannose (MNXM1104188; chebi:57527), C16H23N5O16P2, charge -2, SMILES NC1=NC2=C(N=CN2[C@@H]2O[C@H](COP(=O)([O-])OP(=O)([O-])O[C@H]3O[C@H](CO)[C@@H](O)[C@H](O)[C@@H]3O)[C@@H](O)[C@H]2O)C(=O)N1
- dTDP-alpha-D-glucose (MNXM1105949; chebi:57477), C16H24N2O16P2, charge -2, SMILES CC1=CN([C@H]2C[C@H](O)[C@@H](COP(=O)([O-])OP(=O)([O-])O[C@H]3O[C@H](CO)[C@@H](O)[C@H](O)[C@H]3O)O2)C(=O)NC1=O
- Undecaprenyl diphospho N-acetyl-glucosamine (MNXM1363753; biggM:unaga), C63H103NO12P2, charge -2, SMILES CC(=O)NC1C(OP(=O)([O-])OP(=O)([O-])OCC=C(C)CCC=C(C)CCC=C(C)CCC=C(C)CCC=C(C)CCC=C(C)CCC=C(C)CCC=C(C)CCC=C(C)CCC=C(C)CCC=C(C)C)OC(CO)C(O)C1O

The same reaction in each source database:
- BiGG: DTDP C10H13N2O11P2 + GDP C10H12N5O11P2 + UDP C9H11N2O12P2 + Periplasmic O antigen group O:41 polysaccharide with a short chain length (15 repeat units) = DTDPglucose + GDP-D-mannose + Undecaprenyl diphospho N-acetyl-glucosamine + UDP-N-acetyl-beta-L-quinovosamine

Names: Lumped glycosyltransferase reactions group O:41: rhamnosyltransferase, galactosyltransferase, acetyl-galactosyltransferase

Source identifiers: BiGG GTLOA41
MetaNetX MNXR157938
